MNXR96419: C-4 methyl sterol oxidase

Reaction: 3-dehydro-4alpha-methylzymosterol + NADP(+) + O2 = CO2 + H(+) + zymosterone + NADPH
Mass and charge balanced.

The same reaction in each source database:
- BiGG C4STMO2Pr (C-4 methyl sterol oxidase): H+ + Nicotinamide adenine dinucleotide phosphate - reduced + CO2 CO2 + Zymosterol intermediate 2 C27H42O = Nicotinamide adenine dinucleotide phosphate + O2 O2 + 4 Methylzymosterol intermediate 2 C28H44O
- VMH C4STMO2Pr: O2 + Nicotinamide adenine dinucleotide phosphate + 4-Methylzymosterol intermediate 2 => h + Nicotinamide adenine dinucleotide phosphate - reduced + Carbon dioxide + zymosterol intermediate 2
